Proposed molecular pathway
Relationship Between Plasma Osteopontin and Arginine Pathway Metabolites in Patients With Overt Coronary Artery Disease. Donato Moschetta, et al. Front Physiol. 2020;11:982. PMC7424048, F4

Proposed molecular pathway. OPN, osteopontin, SDMA, symmetric dimethilarginine, ADMA, asymmetric dimetilarginine, CAT, cationic aminoacid transporter, OTC, ornithinetranscarbamilase, DDAH, dimethylarginine dimethylaminohydrolase, ROS, reactive oxygen species.

Candidate Homo sapiens genes, from OCR of the figure and alias matching: SPP1, NOS1, NOS2, NOS3, DDAH1, CAT
